allantoicase
EC 3.5.3.4
Class: Hydrolases > Acting on carbon-nitrogen bonds, other than peptide bonds > In linear amidines
Systematic name: allantoate amidinohydrolase

## Reaction
* allantoate + H2O = (S)-ureidoglycolate + urea

## Reactions in KEGG
* Allantoate + H2O <=> (S)-Ureidoglycolate + Urea (R02422)

## Substrates
* allantoate; H2O

## Products
* (S)-ureidoglycolate; urea

## Pathways
* Purine metabolism (map00230)
* Metabolic pathways (map01100)
* Microbial metabolism in diverse environments (map01120)

## Comment
* Also hydrolyses (R)-ureidoglycolate to glyoxylate and urea.

## Orthologs
* allantoicase (alc, ALLC, K01477): human ALLC; budding yeast DAL2

## History
* EC 3.5.3.4 created 1961

## References
* Florkin M and Duchateau-Bosson G. Microdosage photometrique de l'allantoine en solutions pures et dans l'urine. Enzymologia 9:5-9 (1940)
* Trijbels F and Vogels GD. Allantoicase and ureidoglycolase in Pseudomonas and Penicillium species. Biochim Biophys Acta 118:387-95 (1966) PMID:4960174
* van der Drift C and Vogels GD. Effect of metal and hydrogen ions on the activity and stability of allantoicase. Biochim Biophys Acta 198:339-352 (1971)
* Gravenmade EJ et al. Hydrolysis, racemization and absolute configuration of ureidoglycolate, a substrate of allantoicase. Biochim Biophys Acta 198:569-82 (1970) PMID:4314237
